An enzyme

The enzyme described above: Transferred to 1.1.1.203
EC 1.2.1.35
Class: Oxidoreductases > Acting on the aldehyde or oxo group of donors > With NAD+ or NADP+ as acceptor

Comment
  Transferred entry: uronate dehydrogenase. Now EC 1.1.1.203, uronate dehydrogenase

History
  EC 1.2.1.35 created 1972, deleted 1984
